Hh-Wg-Egfr-26May-AP-DV (GINsim logical model, repository ozlembahar/devo-logic)


Species
- Hh: levels 0-1; fixed
- Patched: symbol Ptc; levels 0-1. In the embryo, the distribution of Hh is regulated by the receptor Patched (Ptc).  In the absence of Hh binding, Ptc suppresses the function of Smoothened (Smo) (Taipale et al., 2002).  ﻿Although Ptc represses gsb expression in row 4 cells, this regulatory interaction is absent in row 5 cells and both genes are expressed.  ﻿Although Ptc represses gsbexpression in row 4 cells, this regulatory interaction is absent in row 5 cells and both genes are expressed (Fig. 4). The ability of cells in row 5 to express gsb, in spite of the presence of Ptc, enables these cells to assume row 5 rather than ro
- Smo: levels 0-1
- Pka: levels 0-1
- Ci: symbol Ci_act; levels 0-1. Cubitus interruptus (Ci) is the downstream transcription factor of Hh signalling (Hosono et al., 2003).  Ci exists in an activatory and an inhbitory forms.  Th node Ci here represents the activatory form. Hh signalling prmotes promotes the development of VM and FB via Ci (Azpiazu et al., 1996 ; Reichmann et al.,1998).
- Ci: symbol Ci_rep; levels 0-1. Cubitus interruptus (Ci) is the downstream transcription factor of Hh signalling (Hosono et al., 2003).  Ci exists in an activatory and an inhbitory forms.  Th node Ci here represents the activatory form. Hh signalling prmotes promotes the development of VM and FB via Ci (Azpiazu et al., 1996 ; Reichmann et al.,1998).
- Wg: levels 0-1; fixed
- Fz: levels 0-1
- Arm: levels 0-1
- Pan: levels 0-1
- Spitz: symbol Spi; levels 0-1. The primary DER activating ligand is SPI (Spitz). SPI is responsible for DER activation in most tissues.  SPI is produced as an inactive membrane precursor and is ubiquitously expressed. The active secreted form of Spitz is produced by tightly regulated cleavage of the membrane-bound precursor.Even when expressed at high levels, the precursor form is inactive. The spatial and temporal pattern of DER activation thus depends on the regulated processing of SPI. SPI precursor is normally retained in the endoplasmic reticulum, before trafficking from the endoplasmic reticulum to the Golgi compartme
- Aos: levels 0-1
- Epidermal growth factor receptor: symbol Egfr; levels 0-1. DER (Drosophila Epidermal growth factor Receptor homolog), has been shown to fulfill multiple roles during  development. In the embryo, it plays a role in the establishment of ventral ectodermal fates and differentiation of the midline glial cells (Raz and Shilo, 1991, 1992), Malpighian tubule development (Baumann and Skaer, 1993), germ-band retraction, and head development (Schejter and Shilo, 1989; Clifford and Schiipbach 1990).  During imaginal disc development, DER was shown to be essential for the proliferation of disc cells (Clifford and  Schfpbach, 1990), vein and bristle formation in t
- Rolled or MAPK, dpERK: symbol Rl; levels 0-1. Rolled (RL) is essential to the proper functioning of the RAS signalling pathway. After phosphorylation by  DSOR1 and translocation in the nucleus, RL phosphorylates PNT, enabling it to activate pathway target genes.   Cells with a loss of function in rolled, as expected, produce the same cell-death phenotype as seen in an EGF loss of function [43]
- Pointed: symbol Pnt; levels 0-1
- pGro: levels 0-1
- Gro: levels 0-1
- wg: levels 0-1
- en: levels 0-1
- hh: levels 0-1
- vnd: levels 0-1. ﻿We find that in vnd embryos, intermediate column markers are ectopically expressed in the ventral column. Ind is detected in both ventral and intermediate column neuroectoderm (Fig. 3B; Table 1) and neuroblasts (Fig. 3E; Table 1), although because some ventral neuroblasts do not form in vnd embryos, the intermediate column neu- roblasts often shift to a more ventral position (Fig. 3E). The intermediate column marker Huckebein is also de- tected in both the ventral and intermediate columns of row 3 neuroectoderm (Fig. 3H; Table 1) and neuroblasts (13% in the ventral column; n = 311 hemisegment
- ind: levels 0-1
- msh: levels 0-1. ﻿where the msh domain is patterned due to repression of dpp  ﻿Strong repression of ind in dorsal neuro- ectodermal cells near the epidermal source of Dpp relieves Ind-dependent repression ofmsh in adorsal-most stripe ofneuroectodermal cells. Con- sistent with these genetic findings, biochemical studies have identified SEs mediating BMP re- pression in cis-regulatory modules (CRMs) of the msh versus ind genes. Mad/Med/Shn complexes bind with higher affinity to an SE site in the ind CRM than to those in the msh CRM (37). This difference in binding affinities is relevant in vivo because replacing
- Glial: levels 0-1
- Neural: levels 0-1

Logical rules
- Patched: level 1 if not Hh; otherwise 0
   inputs: Hh (inhibits)
   PMID 12192414
- Smo: level 1 if not Ptc; otherwise 0
   inputs: Patched (inhibits)
- Pka: level 1 if not Smo; otherwise 0
   inputs: Smo (inhibits)
- Ci (Ci_act): level 1 if Smo and not en; otherwise 0
   inputs: Smo (activates), en (inhibits)
   PMID 8985186, PMID 9435291
- Ci (Ci_rep): level 1 if Pka and not en; otherwise 0
   inputs: Pka (activates), en (inhibits)
   PMID 8985186, PMID 9435291
- Fz: level 1 if Wg; otherwise 0
   inputs: Wg (activates)
- Arm: level 1 if Fz; otherwise 0
   inputs: Fz (activates)
- Pan: level 1 if Arm; otherwise 0
   inputs: Arm (activates)
- Epidermal growth factor receptor: level 1 if Spi and not Aos; otherwise 0
   inputs: Aos (inhibits), Spitz (activates)
   PMID 2515109, PMID 1820687, PMID 1576953, PMID 18369317
- Rolled or MAPK, dpERK: level 1 if Egfr; otherwise 0
   inputs: Epidermal growth factor receptor (activates)
   PMID 16600911
- Pointed: level 1 if Rl; otherwise 0
   inputs: Rolled or MAPK, dpERK (activates)
- pGro: level 1 if Rl or pGro; otherwise 0
   inputs: Rolled or MAPK, dpERK (activates), pGro (activates)
- Gro: level 1 if not pGro; otherwise 0
   inputs: pGro (inhibits)
- wg: level 1 if Ci_act and not Ci_rep; otherwise 0
   inputs: Ci (Ci_rep) (inhibits), Ci (Ci_act) (activates)
- en: level 1 if Pan; otherwise 0
   inputs: Pan (activates)
- hh: level 1 if en and not Ci_rep; otherwise 0
   inputs: Ci (Ci_rep) (inhibits), en (activates)
- vnd: level 1 if Pnt and not ind; otherwise 0
   inputs: ind (inhibits), Pointed (activates)
- ind: level 1 if not vnd and not Gro; otherwise 0
   inputs: vnd (inhibits), Gro (inhibits)
- msh: level 1 if not vnd and not ind; otherwise 0
   inputs: ind (inhibits), vnd (inhibits)
- Glial: level 1 if msh and (en or wg); otherwise 0
   inputs: msh (activates), wg (activates), en (activates)
- Neural: level 1 if (vnd or ind or msh) and (wg or en); otherwise 0
   inputs: ind (activates), vnd (activates), msh (activates), wg (activates), en (activates)